Eglumegad
KEGG drug group DG01987
Also called: Eglumetad

Members
D08908  Eglumegad (INN)
D03966  Eglumetad (USAN)
